Reaction: NADH (MNXM10) + H(+) (MNXM1) + (2R)-3-hydroxy-1-(4-hydroxy-3-methoxyphenyl)-2-(2-methoxyphenoxy)propan-1-one (MNXM7910) = (-)-(alphaR,betaR)-guaiacylglycerol-beta-guaiacyl ether (MNXM13438) + NAD(+) (MNXM8)
Mass and charge balanced.

The same reaction in each source database:
- MetaCyc: (-)-(alphaR,betaR)-guaiacylglycerol-beta-guaiacyl ether + NAD+ => (2R)-3-hydroxy-1-(4-hydroxy-3-methoxyphenyl)-2-(2-methoxyphenoxy)propan-1-one + NADH + H+
- ModelSEED: NAD + (-)-(alphaR,betaR)-GGE = NADH + H+ + (-)-(betaR)-MPHPV

Names: RXN-10900.c

Source identifiers: MetaCyc RXN-10900, ModelSEED rxn21204
MetaNetX MNXR116579
